INTS12: pathway-derived functional interactions
Reactome functional interaction network. Organism: Homo sapiens.

INTS12 is acted on by [activation] PCF11, SSU72, SUPT4H1, SUPT5H.
INTS12 is acted on by [catalysis, same complex, shared input] CCNK, CCNT1, CCNT2, CDK7, CDK9, GTF2A1, GTF2A2, GTF2B, GTF2E1, GTF2E2, GTF2F1, GTF2F2, POLR2A, POLR2B, POLR2C, POLR2D, POLR2E, POLR2F, POLR2G, POLR2H, POLR2I, POLR2J, POLR2K, POLR2L, POU2F1, POU2F2, RPAP2, RPRD1A, RPRD1B, RPRD2, SNAPC1, SNAPC2, SNAPC3, SNAPC4, SNAPC5, SP1, TAF11, TAF13, TAF5, TAF6, TAF8, TAF9, TBP, ZNF143.
INTS12 is functionally linked, without direction, to [same complex, shared input] ELL, ELL2, ELL3, ICE1, ICE2, NCBP1, NCBP2, PHAX, SRRT, ZC3H8.
INTS12 is functionally linked, without direction, to [same complex] INTS1, INTS10, INTS11, INTS13, INTS14, INTS2, INTS3, INTS4, INTS5, INTS6, INTS7, INTS8, INTS9, NABP1, NABP2.